Crosstalk between inflammatory and Wnt/Beta-catenin signaling pathways in MPTP-induced SVZ plasticity
Uncovering novel actors in astrocyte–neuron crosstalk in Parkinson’s disease: the Wnt/β-catenin signaling cascade as the common final pathway for neuroprotection and self-repair. Bianca Marchetti, et al. Eur J Neurosci. ;37(10):1550-1563. PMC3660182, F4

Crosstalk between inflammatory and Wnt/β-catenin signaling pathways in MPTP-induced SVZ plasticity. This is a simplified scheme summarizing MPTP-induced neuroinflammation and SVZ plasticity via modulation of Wnt/β-catenin signaling. During the early degeneration phase of MPTP toxicity, hyper-activated microglia contributes to the impairment of SVZ neurogenesis at different levels. By increasing oxidative and nitrosative stress and in synergy with MPTP/MPP+ direct toxicity, microglia-derived mediators [plasma membrane NADPH oxidase (PHOX)-derived reactive oxygen species (ROS) and iNOS-derived nitic oxide (NO) and peroxynitrite] may act as a molecular switch for cell signaling pathways that are critically involved in the physiological control of NPC homeostasis, with harmful consequences for astrocyte and NPC physiology, at least in part through GSK-3β activation, followed by phosphorylation and consequent degradation of β-catenin. By contrast, pharmacological mitigation of inflammation and oxidative stress with Apo, L-Nil or HCT1026 upregulate β-catenin and successfully rescue NPC proliferation and neuroblast formation, a process associated with striatal DAergic neuroprotection, with further positive modulation of SVZ proliferation via DA subtype 2 receptor (D2R)-activated mechanisms. The role of astrocyte–microglia interactions in the plasticity of the SVZ response to MPTP is exemplified by the astrocyte’s ability to overcome microglial inhibitory effects, also via crosstalk with Wnt/β-catenin signaling. EGF, epidermal growth factor; GF, growth factor; RNS, reactive nitrogen species. From ,).

Automatic matches of the figure's words to Homo sapiens gene names (unchecked): WNT1, EGF, GSK3B, CTNNB1
Automatic matches of the figure's words to Mus musculus gene names (unchecked): Wnt1, Egf, Ctnnb1
